RNA Pol II (hypophosphorylated) complex bound to D (RNA Pol II (hypophosphorylated) complex bound to DSIF protein [nucleoplasm])
Signalling relations curated in SPIKE. Organism: Homo sapiens.
Generated from Reactome RNA_Pol_II__hypophosphorylated__complex_bound_to_DSIF_protein__nucleoplasm_1

- Complex with members: RNA Pol II (hypophosphorylated):capped pre-mRNA co, DSIF complex